Peptidoglycan biosynthesis in Borrelia turicatae (strain 91E135)

Class: Cell wall biogenesis

Member: D-alanine--D-alanine ligase, gene ddl (BT0200), UniProt A1QYZ4, EC 6.3.2.4
  2 D-alanine + ATP = D-alanyl-D-alanine + ADP + phosphate + H(+) [RHEA:11224]
  Cofactors: Mg(2+), Mn(2+)
  Location: Cytoplasm
  Evidence for the pathway: by sequence model
Member: Phospho-N-acetylmuramoyl-pentapeptide-transferase, gene mraY (BT0303), UniProt A1QZ99, EC 2.7.8.13
  UDP-N-acetyl-alpha-D-muramoyl-L-alanyl-gamma-D-glutamyl-meso-2,6-diaminopimeloyl-D-alanyl-D-alanine + di-trans,octa-cis-undecaprenyl phosphate = di-trans,octa-cis-undecaprenyl diphospho-N-acetyl-alpha-D-muramoyl-L-alanyl-D-glutamyl-meso-2,6-diaminopimeloyl-D-alanyl-D-alanine + UMP [RHEA:28386]
  Cofactors: Mg(2+)
  Location: Cell inner membrane; Multi-pass membrane protein
  Function: Catalyzes the initial step of the lipid cycle reactions in the biosynthesis of the cell wall peptidoglycan: transfers peptidoglycan precursor phospho-MurNAc-pentapeptide from UDP-MurNAc-pentapeptide onto the lipid carrier undecaprenyl phosphate, yielding undecaprenyl-pyrophosphoryl-MurNAc-pentapeptide, known as lipid I.
  Evidence for the pathway: by sequence model
Member: UDP-N-acetylglucosamine--N-acetylmuramyl-(pentapeptide) pyrophosphoryl-undecaprenol N-acetylglucosamine transferase, gene murG (BT0767), UniProt A1R0I9, EC 2.4.1.227
  di-trans,octa-cis-undecaprenyl diphospho-N-acetyl-alpha-D-muramoyl-L-alanyl-D-glutamyl-meso-2,6-diaminopimeloyl-D-alanyl-D-alanine + UDP-N-acetyl-alpha-D-glucosamine = di-trans,octa-cis-undecaprenyl diphospho-[N-acetyl-alpha-D-glucosaminyl-(1->4)]-N-acetyl-alpha-D-muramoyl-L-alanyl-D-glutamyl-meso-2,6-diaminopimeloyl-D-alanyl-D-alanine + UDP + H(+) [RHEA:31227]
  Location: Cell inner membrane; Peripheral membrane protein; Cytoplasmic side
  Function: Cell wall formation. Catalyzes the transfer of a GlcNAc subunit on undecaprenyl-pyrophosphoryl-MurNAc-pentapeptide (lipid intermediate I) to form undecaprenyl-pyrophosphoryl-MurNAc-(pentapeptide)GlcNAc (lipid intermediate II).
  Evidence for the pathway: by sequence model
